ADORA2A-DRD2 complex
Homo sapiens, CORUM

Synonyms: Adenosine A2A-dopamine D2 receptor heterodimer
Functions: G protein-coupled adenosine receptor signaling pathway; G protein-coupled receptor signaling pathway; G protein-coupled dopamine receptor signaling pathway; cAMP-mediated signaling; G protein-coupled purinergic nucleotide receptor signaling pathway
Cell line: HEK-293T cells
Purification: bioluminescence resonance energy transfer; fluorescent resonance energy transfer
Reference: PMID 12933819

Subunits (2):
- ADORA2A (adenosine A2a receptor): Adenosine receptor A2a
- DRD2 (dopamine receptor D2): D(2) dopamine receptor
